C6ORF89: pathway-derived functional interactions
Reactome functional interaction network. Organism: Homo sapiens.

C6ORF89 is acted on by [expression control] BRCA1.